Left side:
- beta-D-glucosyl-(1<->1)-N-octadecanoylsphing-4-enine [β-D-glucosyl-N-octadecanoylsphingosine]: CHEBI:84719; formula C42H81NO8, charge 0; SMILES CCCCCCCCCCCCC/C=C/[C@@H](O)[C@H](CO[C@@H]1O[C@H](CO)[C@@H](O)[C@H](O)[C@H]1O)NC(=O)CCCCCCCCCCCCCCCCC
- cholesterol: CHEBI:16113; formula C27H46O, charge 0; SMILES CC(C)CCC[C@@H](C)[C@H]1CC[C@H]2[C@@H]3CC=C4C[C@@H](O)CC[C@]4(C)[C@H]3CC[C@]12C
Right side:
- cholesteryl 3-beta-D-glucoside [cholesteryl β-D-glucoside]: CHEBI:17495; formula C33H56O6, charge 0; SMILES CC(C)CCC[C@@H](C)[C@H]1CC[C@H]2[C@@H]3CC=C4C[C@@H](O[C@@H]5O[C@H](CO)[C@@H](O)[C@H](O)[C@H]5O)CC[C@]4(C)[C@H]3CC[C@]12C
- N-octadecanoylsphing-4-enine [N-octadecanoylsphingosine]: CHEBI:72961; formula C36H71NO3, charge 0; SMILES CCCCCCCCCCCCC/C=C/[C@@H](O)[C@H](CO)NC(=O)CCCCCCCCCCCCCCCCC
Reaction SMILES (left to right): CCCCCCCCCCCCC/C=C/[C@@H](O)[C@H](CO[C@@H]1O[C@H](CO)[C@@H](O)[C@H](O)[C@H]1O)NC(=O)CCCCCCCCCCCCCCCCC.[H][C@@]12C/C=C3/C[C@@H](O)CC[C@]3(C)[C@@]1([H])CC[C@@]1(C)[C@@]2([H])CC[C@]1([H])[C@H](C)CCCC(C)C>>[H][C@@]12CC=C3C[C@@H](O[C@@H]4O[C@H](CO)[C@@H](O)[C@H](O)[C@H]4O)CC[C@]3(C)[C@@]1([H])CC[C@@]1(C)[C@@]2([H])CC[C@]1([H])[C@H](C)CCCC(C)C.CCCCCCCCCCCCC/C=C/[C@@H](O)[C@H](CO)NC(=O)CCCCCCCCCCCCCCCCC
Status: approved, chemically balanced.

Enzymes curated in Swiss-Prot (6 proteins, 6 organisms):
- Homo sapiens (Human): GBA1, Lysosomal acid glucosylceramidase (P04062; physiological direction left-to-right and right-to-left; experimental; PMID:24211208)
- Bos taurus (Bovine): GBA1, Lysosomal acid glucosylceramidase (Q2KHZ8; physiological direction left-to-right and right-to-left; by similarity)
- Mus musculus (Mouse): Gba1, Lysosomal acid glucosylceramidase (P17439; physiological direction left-to-right and right-to-left; by similarity)
- Pan troglodytes (Chimpanzee): GBA1, Lysosomal acid glucosylceramidase (Q9BDT0; physiological direction left-to-right and right-to-left; by similarity)
- Pongo abelii (Sumatran orangutan) (Pongo pygmaeus abelii): GBA1, Lysosomal acid glucosylceramidase (Q5R8E3; physiological direction left-to-right and right-to-left; by similarity)
- Sus scrofa (Pig): GBA1, Lysosomal acid glucosylceramidase (Q70KH2; physiological direction left-to-right and right-to-left; by similarity)

Literature: PMID:24211208

These participants make up RHEA:70311: beta-D-glucosyl-(1<->1)-N-octadecanoylsphing-4-enine + cholesterol = cholesteryl 3-beta-D-glucoside + N-octadecanoylsphing-4-enine
Specific form of: a beta-D-glucosyl-(1<->1')-N-acylsphing-4-enine + cholesterol = cholesteryl 3-beta-D-glucoside + an N-acylsphing-4-enine (RHEA:58264)
